Pathway figure: Notch signalling pathway: Activation of Notch by its ligand leads to the cleavage of the intracellular domain and its following translocation to the nucleus
Paper: The hallmarks of ovarian cancer: proliferation and cell growth. Raquel López-Reig, et al. EJC Suppl. 2020 Aug;15:27-37. PMC7573473, Fig. 3
Automatic matches of the figure's words to Homo sapiens gene names (unchecked): CSHL1, NOTCH2, NOTCH4, NOTCH1, NOTCH3

Caption: The Notch signalling pathway: Activation of Notch by its ligand leads to the cleavage of the intracellular domain and its following translocation to the nucleus. Once in the nucleus, this domain will activate CSL (transcription factor). The CSL co-repressor complex (CoR) is replaced by the co-activator complex (CoA), initiating transcription of Notch target gene.
